Relations of Homo sapiens COQ7 in Comparative Toxicogenomics Database, through Pathway Commons

COQ7 is affected by Glyphosate [PMID 35377194]; Lactic Acid [PMID 30851411]; Resveratrol [PMID 23557933]; all-trans-retinoic acid [PMID 33167477]; aristolochic acid A [PMID 33212167]; benzo[a]pyrene [PMID 30157460]; benzo[e]pyrene [PMID 30157460]; carbonyl cyanide p-trifluoromethoxyphenylhydrazone [PMID 21308897]; cobalt dichloride [PMID 19376846]; coumestrol [PMID 19167446]; cyclosporin A [PMID 25562108]; methapyrilene [PMID 30157460]; ochratoxin A [PMID 19287073]; sunitinib [PMID 31533062]; trichostatin A [PMID 24935251, 28542535]; tunicamycin [PMID 22378314]; urethane [PMID 28818685]; valproic acid [PMID 22083351, 23179753, 24935251, 25979313]; vorinostat [PMID 22083351].